NAD+ + 3-Methoxy-4-hydroxy-phenyl-glycolaldehyde + H2O = NADH + 3-Methoxy-4-hydroxy-mandelic acid ( Tyrosine metabolism )
Source: INOH, through Pathway Commons. Organism: Homo sapiens.
Genes (4): ALDH1A3, ALDH3A1, ALDH3B1, ALDH3B2
Small molecules (2): 3-Methoxy-4-hydroxy-mandelic acid; 3-methoxy-4-hydroxyphenylglycolaldehyde
Pathway Commons derived these pairs by rule from the database's reactions. Any PMIDs belong to those reactions, and may not test the pair. Where INOH names a whole class, such as kinases, every member is listed, tested or not.

Network:
- Each of 3-Methoxy-4-hydroxy-mandelic acid, 3-methoxy-4-hydroxyphenylglycolaldehyde is consumed under control of ALDH1A3, ALDH3A1, ALDH3B1, ALDH3B2.
- 3-Methoxy-4-hydroxy-mandelic acid is used to produce 3-methoxy-4-hydroxyphenylglycolaldehyde.
- 3-methoxy-4-hydroxyphenylglycolaldehyde is used to produce 3-Methoxy-4-hydroxy-mandelic acid.
- Each of ALDH1A3, ALDH3A1, ALDH3B1, ALDH3B2 controls production of 3-Methoxy-4-hydroxy-mandelic acid, 3-methoxy-4-hydroxyphenylglycolaldehyde.